irofulven
organism not stated, Comparative Toxicogenomics Database, MeSH C102714

Effects on cell and tissue processes:
- irofulven results in decreased DNA biosynthetic process (PMID 21848340)
- irofulven results in decreased negative regulation of mitotic cell cycle (PMID 21848340)
